Receptor: Cx3cr1
Organism: Mus musculus
Protein name: CX3C chemokine receptor 1

Ligands in cell-cell communication lists:
Cx3cl1 (Fractalkine): listed by Baccin 2020, Cain 2020, CellChatDB v2, CellTalkDB, ConnectomeDB2025, LIANA mouse consensus, NicheNet v1, OmniPath ligrecextra, Skelly 2018, Yuzwa 2016; CX3C signalling; secreted signaling; KEGG: mmu04060; inferred from the human pair; Chemokine; both ligand; curators' verdict: correct; PMID 9931005, 10805752, 10699158, 11432858, 14607932, 23125415, 9390561
Ccl26: listed by CellTalkDB, NicheNet v1; predicted; PMID 20974991
F8VQM2: listed by OmniPath ligrecextra; stimulation; PMID 22633458, 20974991, 29637711